Alternate Carbon source in Escherichia coli O157:H7 str. TW14359
Subsystem of iECSP_1301, a genome-scale metabolic model of Escherichia coli O157:H7 str. TW14359. It holds 4 reactions and 6 genes.

reaction | equation | compartment | EC | gene rule | PMID
D Galactosamine transport via PEPPyr  periplasm | D Galactosamine [periplasm] + Phosphoenolpyruvate [cytosol] → D Galactosamine 6 phosphate [cytosol] + Pyruvate [cytosol] | several | - | agaF [ECSP_4107] and agaB [ECSP_4112] and agaC [ECSP_4113] and agaD [ECSP_4114] | -
N Acetyl D Galactosamine 6 phosphate isomerase | D Galactosamine 6 phosphate + H2O → Ammonium + D-Tagatose 6-phosphate | cytosol | 5.3.1.- | agaI | -
Raffinose hydrolase | H2O + Raffinose → D-Fructose + Melibiose | periplasm | 3.2.1.26 | cscA [ECSP_3312] | -
D Galactosamine 6 phosphate isomerase | N Acetyl D galactosamine 6 phosphate + H2O → D Galactosamine 6 phosphate + Ammonium | cytosol | - | agaI | -